Possible Homo sapiens genes, matched automatically to the figure's text: ATR, ATM, SRC, WEE1, CDK1

Caption: An example for the DTT approach via parallel inhibition. As DNA damage checkpoint and the Ras/Raf/MEK/ERK pathway represent two separate mechanisms for maintaining genomic integrity and survival of tumor cells under intracellular and extracellular stresses (e.g., genotoxic insults caused by conventional DNA-damaging chemotherapeutics). Treatment with Chk1 (or Wee1) inhibitors promotes DNA damage by abrogating checkpoints via Cdc25-mediated dephosphorylation of Cdk1 at inhibitory sites, an effect that could be potentiated by HDAC inhibitors via down-regulation of multiple genes involving DNA damage checkpoint and repair (linear inhibition). However, they also triggers activation of the Ras/Raf/MEK/ERK pathway via a not-yet-defined crosstalk between these two pathways, which most likely accounts for non-genetic resistance to Chk1 (or Wee1) inhibitors. Thus, a DTT approach via parallel inhibition of both DNA damage checkpoint (pathway #1) and its complementary Ras/Raf/MEK/ERK signaling cascade (pathway #2; e.g., by inhibitors of Src, Ras, Raf, MEK, and ERK, which act to prevent phosphorylation and degradation of pro-apoptotic proteins such as Bim, thus priming tumor cells for death induced by targeted agents like Chk1/Wee1 inhibitors), leads to unfixable DNA damage and thus triggers robust apoptosis. DSB, double-stranded break; P, phosphorylation.
Paper: Dual-Targeted Therapy Circumvents Non-Genetic Drug Resistance to Targeted Therapy. Wei Wang, et al. Front Oncol. 2022;12:859455. PMC9093074, F2
Pathway figure: Dual-Targeted Therapy Circumvents Non-Genetic Drug Resistance to Targeted Therapy
